Regulator: POLR1A (RNA polymerase I subunit A)
Species: Homo sapiens
Database: CollecTRI2
Regulator class: other regulator or complex
Content: signed links from curated resources and from text mining of abstracts (ExTRI2); counts in brackets are statements of an increase or a decrease

Repressed targets (1):
- E2F1 (E2F transcription factor 1): TRRUST; PMID 21878508
